(octadecanoyl)adenylate (cpd33306) in ModelSEED biochemistry

formula C28H47N5O8P, charge -1, mass 612.682; SMILES CCCCCCCCCCCCCCCCCC(=O)OP(=O)([O-])OC[C@H]1O[C@@H](n2cnc3c(N)ncnc32)[C@H](O)[C@@H]1O; InChIKey SWOLRYFPKWBFHG-VGSCBBJJSA-M

Synonyms: (stearoyl)adenylate; octadecanoyl-AMP

MetaCyc CPD-18712; ChEBI 142984

Formed in:
- ATP + H+ + ocdca <=> PPi + (octadecanoyl)adenylate (rxn41918)
Consumed in:
- ACP + (octadecanoyl)adenylate <=> AMP + H+ (rxn46898)
- (octadecanoyl)adenylate + holo-[(hydroxy)phthioceranic acid synthase] <=> AMP + H+ + octadecanoyl-[(hydroxy)phthioceranic acid synthase] (rxn54627)